MNXR132805: reaction in the MetaNetX namespace

Reaction: N-acetyl-alpha-D-glucosamine 1-phosphate + aldehydo-N-acetyl-D-glucosamine = N,N'-diacetylchitobiose + phosphate
Mass and charge balanced.
Compounds:
- N-acetyl-alpha-D-glucosamine 1-phosphate (MNXM1105798; chebi:57776), C8H14NO9P, charge -2, SMILES CC(=O)N[C@H]1[C@@H](OP(=O)([O-])[O-])O[C@H](CO)[C@@H](O)[C@@H]1O
- aldehydo-N-acetyl-D-glucosamine (MNXM728393; chebi:17411), C8H15NO6, charge 0, SMILES CC(=O)N[C@@H](C=O)[C@@H](O)[C@H](O)[C@H](O)CO
- N,N'-diacetylchitobiose (MNXM1106005; chebi:28681), C16H28N2O11, charge 0, SMILES CC(=O)N[C@H]1[C@H](O[C@H]2[C@H](O)[C@@H](NC(C)=O)C(O)O[C@@H]2CO)O[C@H](CO)[C@@H](O)[C@@H]1O
- phosphate (MNXM9; chebi:43474), HO4P, charge -2, SMILES [H]OP(=O)([O-])[O-]
EC numbers: 2.4.1

The same reaction in each source database:
- SABIO-RK 6597: Phosphate + Chitobiose = N-Acetyl-D-glucosamine + N-Acetyl-D-glucosamine 1-phosphate
